Automatic matches of the figure's words to Homo sapiens gene names (unchecked): PGD, MT-CO2, MT-CO1

Caption: Schematic of PGD2 pathway in alopeciaDepicted is our current understanding of prostaglandin synthesis and changes in alopecia.
Paper: Does Prostaglandin D2 hold the cure to male pattern baldness?. Ashley Nieves, et al. Exp Dermatol. ;23(4):224-227. PMC3982925, F1
Pathway figure: PGD2 pathway in alopecia
